Possible Homo sapiens genes, matched automatically to the figure's text: ADCY6, PLCB4, ADCY8, ADCY9, ADCY7, ADCY4, PLCB3, ADCY1, PLCB1, PLCB2, ADCY5, JAK1, ADCY3, ADCY2, TYK2, JAK2, JAK3, ADCY10

Caption: Scheme of PMT-activated heterotrimeric G proteins and subsequent signaling pathways. PMT activates Gαi to inhibit adenylyl cyclase (AC). PMT-induced activation of Gα13 and Gαq stimulates Rho guanine nucleotide exchange factors (RhoGEF) leading to the activation of the low molecular mass GTPase RhoA. Moreover, activation of Gαq leads to stimulation of the Jak-STAT (Janus kinase, signal transducer and activator of transcription) pathway and the canonical Gαq effector phospholipase Cβ (PLCβ). By activation of the Gα-subunit, Gβγ is released from the heterotrimeric complex and mediates signaling via βγ-specific effectors, e.g., phosphoinositide-3-kinase (PI3K)γ.
Paper: Pasteurella multocida Toxin Activates Various Heterotrimeric G Proteins by Deamidation. Joachim H. C. Orth, et al. Toxins (Basel). 2010 Feb;2(2):205-214. PMC3202810, Figure 1
Pathway figure: Scheme of PMT-activated heterotrimeric G proteins and subsequent signaling pathways
